Chemoattractant signaling pathways in Dictyostelium discoideum
Assays for Chemotaxis and Chemoattractant-Stimulated TorC2 Activation and PKB Substrate Phosphorylation in Dictyostelium. Yoichiro Kamimura, et al. Methods Mol Biol. ;571:255-270. PMC4372199, F1

Model of chemoattractant signaling pathways in Dictyostelium discoideum. The chemoattractant, cAMP, binds to the cAR1 and activates the heterotrimeric G-protein. The activation conveys signals via multiple pathways to successfully achieve chemotaxis. The indicated Ras proteins thought to be locally activated at the front of cells are suggested to regulate PI3K and TorC2 activities. PIP3 production resulting from the countered reactions of PI3K and PTEN causes the recruitment of PH domain containing proteins, PhdA, Crac, and PKBA. Pla2 activity is required for the actin polymerization in parallel with PIP3pathway. TorC2 organizes the cAMP information through PKB and other undefined activities. PKB activity is composed of PKBR1, a more predominant activity and completely dependent on TorC2 for activation, and PKBA, a minor activity dependent on recruitment to PIP3 and TorC2 (heavier or lighter arrows). Together these phosphorylate several substrates, for example, Talin B (TalB), RasGEFS (GefS), RasGEFN (GefN), PI5K, and Rho GAPQ (GacQ).

Text mining of the figure suggests these Homo sapiens genes: FZD4, NMUR1, LPAR3, LGR6, MRGPRX3, MRGPRX4, GPR151, OXER1, GPRC6A, MRGPRX1, VN1R17P, GPR166P, GRM1, GRM2, GRM3, GRM4, GRM5, GRM6, GRM7, GRM8, CASR, GABBR1, GABBR2, GPR156, GPR158, GPR179, GPRC5A, GPRC5B, GPRC5C, GPRC5D, CA1, NR1I3, KRAS, HRAS, NRAS, PLA2G1B, PLA2G2A, PLA2G6, PLA2G3, PLA2G5, PLA2G7, PLA2G10, PLA2G12A, PLA2G12B, PLA2G2C, PLA2G2D, PLA2G2E, PLA2G2F, PLA2G4A, PLA2G4C, PLA2G4D, CRTC2, AKT1, PTEN, ACTA1, ACTA2, ACTB, ACTC1, ACTG1, ACTG2
